Glycolysis in Bifidobacterium longum (strain DJO10A)

Class: Carbohydrate degradation

Sub-pathway: D-glyceraldehyde 3-phosphate from glycerone phosphate
Step 1 of 1: Triosephosphate isomerase, gene tpiA (BLD_0433), UniProt B3DRW0, EC 5.3.1.1
  D-glyceraldehyde 3-phosphate = dihydroxyacetone phosphate [RHEA:18585]
  Location: Cytoplasm
  Function: Involved in the gluconeogenesis. Catalyzes stereospecifically the conversion of dihydroxyacetone phosphate (DHAP) to D-glyceraldehyde-3-phosphate (G3P).
  Evidence for the pathway: by sequence model

Sub-pathway: pyruvate from D-glyceraldehyde 3-phosphate
Step 2 of 5: Phosphoglycerate kinase, gene pgk (BLD_0432), UniProt B3DRV9, EC 2.7.2.3
  (2R)-3-phosphoglycerate + ATP = (2R)-3-phospho-glyceroyl phosphate + ADP [RHEA:14801]
  Location: Cytoplasm
  Evidence for the pathway: by sequence model
Step 3 of 5: 2,3-bisphosphoglycerate-dependent phosphoglycerate mutase, gene gpmA (BLD_1779), UniProt B3DQI6, EC 5.4.2.11
  (2R)-2-phosphoglycerate = (2R)-3-phosphoglycerate [RHEA:15901]
  Function: Catalyzes the interconversion of 2-phosphoglycerate and 3-phosphoglycerate.
  Evidence for the pathway: by sequence model
Step 4 of 5: Enolase, gene eno (BLD_0775), UniProt B3DSV2, EC 4.2.1.11
  (2R)-2-phosphoglycerate = phosphoenolpyruvate + H2O [RHEA:10164]
  Cofactors: Mg(2+)
  Location: Cytoplasm. Secreted. Cell surface
  Function: Catalyzes the reversible conversion of 2-phosphoglycerate (2-PG) into phosphoenolpyruvate (PEP). It is essential for the degradation of carbohydrates via glycolysis.
  Evidence for the pathway: by sequence model
